ZDB-PUB-180808-9
GO-CAM causal activity model. Organism: Danio rerio.

Activities:
1. activity of hlx1 [PMID 30082823]
   is causally upstream of or within hematopoietic progenitor cell differentiation [PMID 30082823]
Other statements:
- hematopoietic progenitor cell differentiation
- hlx1
- molecular_function

Gene products: hlx1